MNXR99916: GABA secretion via secretory vesicle (ATP driven)

Reaction: 3 4-aminobutanoate (MNXM192) [side 1] + H(+) (MNXM1) [side 2] + ADP (MNXM40333) [side 2] + phosphate (MNXM9) [side 2] = 3 4-aminobutanoate (MNXM192) [side 2] + ATP (MNXM3) [side 2] + H2O (WATER) [side 2]
Mass and charge balanced. Transport between compartments.
Compounds:
- 4-aminobutanoate (MNXM192; chebi:59888), C4H9NO2, charge 0, SMILES [NH3+]CCCC(=O)[O-]
- H(+) (MNXM1; mnx:PROTON), H, charge 1, SMILES [H+]
- ADP (MNXM40333; chebi:456216), C10H12N5O10P2, charge -3, SMILES NC1=NC=NC2=C1N=CN2[C@@H]1O[C@H](COP(=O)([O-])OP(=O)([O-])[O-])[C@@H](O)[C@H]1O
- phosphate (MNXM9; chebi:43474), HO4P, charge -2, SMILES [H]OP(=O)([O-])[O-]
- ATP (MNXM3; chebi:30616), C10H12N5O13P3, charge -4, SMILES NC1=NC=NC2=C1N=CN2[C@@H]1O[C@H](COP(=O)([O-])OP(=O)([O-])OP(=O)([O-])[O-])[C@@H](O)[C@H]1O
- H2O (WATER; mnx:WATER), H2O, charge 0, SMILES [H]O[H]

The same reaction in each source database:
- BiGG GABAVESSEC (GABA secretion via secretory vesicle (ATP driven)): ADP C10H12N5O10P2 [cytosol] + H+ [cytosol] + Phosphate [cytosol] + 3 4-Aminobutanoate [extracellular] = 3 4-Aminobutanoate [cytosol] + ATP C10H12N5O13P3 [cytosol] + H2O H2O [cytosol]
